Jak3: innate immunity interactions
Curated in InnateDB. Organism: Mus musculus.

- Complex of 3 interactors (physical association). coimmunoprecipitation, lymphocyte, bone marrow cell line, PMID 11160325
- Jak3 interacts with Sp1 (physical association; Jak3 dna). unspecified method, PMID 14976041; electrophoretic mobility supershift assay, common myeloid progenitor, hematopoietic cell line, PMID 16518416
- Jak3 physically interacts with Sp1 (physical interaction). electrophoretic mobility supershift assay, epithelial cell, collecting duct, PMID 14976041
- Jak3 physically interacts with Stat3 (physical interaction). electrophoretic mobility supershift assay, epithelial cell, collecting duct, PMID 14976041; enzymatic study, epithelial cell, collecting duct, PMID 14976041
- Mcm3ap interacts with Jak3 (physical association). coimmunoprecipitation, germinal center B cell, lymphoma cell line, PMID 19181385
- Phosphorylation of Il13ra1 by Jak3 (phosphorylation reaction; Jak3 as enzyme, Il13ra1 as enzyme target). protein kinase assay, PMID 10409622
- Phosphorylation of Jak2 by Jak3 (phosphorylation; Jak3 as enzyme, Jak2 as enzyme target). in-gel kinase assay, kidney, PMID 12351625
- Phosphorylation of Jak3 by Jak3 (phosphorylation reaction; Jak3 as enzyme, Jak3 as enzyme target). protein kinase assay, T cell, lymphoid cell line, PMID 7544789
- Phosphorylation of Jak3 by Jak3 (phosphorylation; Jak3 as enzyme, Jak3 as enzyme target). in-gel kinase assay, T cell, T-lymphocyte cell line, PMID 8524310; in-gel kinase assay, kidney, PMID 12351625
- Phosphorylation of Jak3 by Jak1 (phosphorylation; Jak1 as enzyme, Jak3 as enzyme target). in-gel kinase assay, kidney, PMID 12351625
- Phosphorylation of Jak1 by Jak3 (phosphorylation; Jak3 as enzyme, Jak1 as enzyme target). in-gel kinase assay, kidney, PMID 12351625
- Phosphorylation of Irs1 by Jak3 (phosphorylation reaction; Jak3 as enzyme, Irs1 as enzyme target). protein kinase assay, PMID 7544789
- Prmt5 interacts with Jak3 (physical association). coimmunoprecipitation, germinal center B cell, lymphoma cell line, PMID 19181385